Organism: Homo sapiens

Regulation collected from pathway and interaction resources:
MYCN (N-myc proto-oncogene protein) represses transcription of [this gene product] [TransmiR; PMID 27167114]

Target: hsa-miR-345-3p
Identifier: MIMAT0022698